MNXR180425: Acyl-CoA Synthetase

Reaction: diphosphate + Carbon + AMP = hexadecadienoate + ATP + CoA
Not balanced or not checked.
Compounds:
- diphosphate (MNXM11; chebi:33019), HO7P2, charge -3, SMILES [H]OP(=O)([O-])OP(=O)([O-])[O-]
- Carbon (MNXM16525; keggC:C06265)
- AMP (MNXM728294; chebi:456215), C10H12N5O7P, charge -2, SMILES NC1=NC=NC2=C1N=CN2[C@@H]1O[C@H](COP(=O)([O-])[O-])[C@@H](O)[C@H]1O
- hexadecadienoate (MNXM156531; chebi:78096), CO2*, charge -1, SMILES [*]C(=O)[O-]
- ATP (MNXM3; chebi:30616), C10H12N5O13P3, charge -4, SMILES NC1=NC=NC2=C1N=CN2[C@@H]1O[C@H](COP(=O)([O-])OP(=O)([O-])OP(=O)([O-])[O-])[C@@H](O)[C@H]1O
- CoA (MNXM727276; chebi:57287), C21H32N7O16P3S, charge -4, SMILES CC(C)(COP(=O)([O-])OP(=O)([O-])OC[C@H]1O[C@@H](N2C=NC3=C2N=CN=C3N)[C@H](O)[C@@H]1OP(=O)([O-])[O-])[C@@H](O)C(=O)NCCC(=O)NCCS
EC numbers: 6.2.1.3 (long-chain-fatty-acid--CoA ligase)

The same reaction in each source database:
- ModelSEED rxn33914 (Acyl-CoA Synthetase; JM_Cre_204): ATP + CoA + Hexadecadienoic Acid = PPi + AMP + C
